Organism: Mus musculus
Assembly: Heterodimer

Components:
- Bin1 (Myc box-dependent-interacting protein 1, UniProt O08539), 1 copy
- Myc (Myc proto-oncogene protein, UniProt P01108), 1 copy

Evidence: biological system reconstruction evidence based on orthology evidence used in manual assertion (ECO:0005544)
References: PMID 15992821, PMID 10412034, PMID 8782822

Complex: c-MYC-BIN1 complex
Complex Portal accession: CPX-744

Transcriptional suppressor complex. Binding of BIN1 to c-MYC inhibits the transcription factor activity of c-MYC and the complex thus acts as a tumor suppressor.

Properties: BIN1 interacts with c-Myc via its c-Myc binding domain. The c-MYC-BIN1 interaction can be inhibited by phosphorylation of c-Myc at Ser-62. Alternative splicing of the Bin1 transcript results in ubiquitous, tissue-specific and tumor-specific isoforms of Bin1 proteins.

Gene Ontology: transcription corepressor activity (GO:0003714); RNA polymerase II transcription repressor complex (GO:0090571); negative regulation of transcription from RNA polymerase II promoter (GO:0000122); regulation of cell cycle process (GO:0010564); nucleus (GO:0005634)